Assembly and mechanism of action of CpG ODN/Tat nanorings
Forging a potent vaccine adjuvant: CpG ODN/cationic peptide nanorings. Bilgi Gungor, et al. Oncoimmunology. 2014;3(7):e950166. PMC4292235, F1

Assembly and mechanism of action of CpG ODN/Tat nanorings. (A). The cationic peptide condenses K-type CpG ODN into rigid individual building blocks that re-organize to form nanoring structures. Nanorings are internalized by pDC and translocate to early endosomes where they initiate a TLR9-MyD88-IRF7-mediated signaling pathway, leading to IFNα production. In free form, K-ODN localize to late endosomes, and are not qualified to trigger an interferon response. (B). Nanoring-stimulated pDCs secrete Type I interferons, supporting antigen-specific humoral and cellular immunity in vivo. Ag, antigen; CpG ODN, cytosine-guanine oligodeoxynucleotides; IFNα, interferon α; IFNγ, interferon γ; pDC, plasmacytoid dendritic cells; Tat, 8 residue charged HIV-derived peptide Tat(47–57); Th1, T helper type 1; TLR9, Toll-like receptor 9.

Automatic matches of the figure's words to Homo sapiens gene names (unchecked): TLR9, MYD88, PDC, CD4, IFNG
